Eef1a1: innate immunity interactions
Curated in InnateDB. Organism: Mus musculus.

Eed interacts with Eef1a1 (physical association). coimmunoprecipitation, stem cell, embryo, PMID 24457600; affinity chromatography technology, PMID 24457600